Organism: Mus musculus
Source: miRTarBase
Content: experimentally tested microRNA to target interactions; genes are those of the organism named

Weak evidence from HITS-CLIP聽, PMID 24038734 (1):
Sectm1b

microRNA: hsa-miR-615-3p
